Caption: Proposed mechanism of spinal cord NMDA receptor-mediated activation of mTOR signaling in cancer pain. Under normal conditions (a), magnesium blocks NMDAR activity, thus silencing the intracellular kinases including the mTOR signaling pathway. Under cancer conditions (b), cancer-caused noxious insult leads to removal of the magnesium from NMDA receptors, resulting in calcium influx through NMDA receptor activation. The influx of calcium may then activate PI3K and Akt kinases which go on to phosphorylate mTOR. Active mTOR phosphorylates S6K1/2 and 4E-BP1/2 leading to protein translation initiation. 4E-BP1/2: eIF4E-binding protein1/2. Akt: protein kinase B. mTOR: mammalian target of rapamycin. NMDAR: NMDA receptor; NR1: a subunit of NMDA receptors. p: phosphorylated. PI3K: phosphoinositide 3-kinase. S6K1/2, p70 ribosomal S6 Kinase 1/2
Paper: mTOR, a new potential target for chronic pain and opioid-induced tolerance and hyperalgesia. Brianna Marie Lutz, et al. Mol Pain. 2015;11:32. PMC4455918, F2
Pathway figure: Spinal cord NMDA receptor-mediated activation of mTOR signaling in cancer pain
